# STHSC

Organism: Mus musculus
Source: MetaMarkers
Tissue: bone marrow

Top markers by recurrence across datasets (200):
Tmsb4x, Actb, Ppia, Tpt1, Eef1a1, Rpl23, Ptma, Actg1, Rps29, Rps27a, Rps19, Rps16, Rpl18a, Rps17, Rps20, Rps5, Rps24, Rpl37a, Rps9, Rpl4, Rps14, Rpl31, Rpl38, Rplp0, Rpl35a,
Ybx1, Rpl18, Rps11, Myl6, Rps25, Rpl7, Gpx1, Rpl13, Rpl28, Rpl15, Gapdh, Rpl27a, Srgn, Eif5a, Rpsa, Rps6, H2az1, Rps8, Rps4x, Rpl26, Cd63, Rpl32, Itm2b, Rps21, Pfn1,
H3f3b, Rpl10a, Rpl21, Rps15a, Rpl12, Rpl36a, Rpl30, S100a8, Tuba1b, Chchd2, Rpl5, Rps10, S100a9, Serf2, Hnrnpa2b1, Serbp1, Rps15, Rps18, Eef1b2, Hsp90ab1, Hmgb2, Arpc2, Gnas, Rpl41, Fcnb,
Rpl22, Txn1, Arhgdib, Rpl19, Rpl8, Tmbim6, Calm1, Rps28, Rpl14, Anp32b, Rpl3, Npm1, Hnrnpf, Rpl24, Rplp1, Rpl17, Hmgb1, Tagln2, Cox8a, Naca, Camp, Sh3bgrl3, Rpl39, Ngp, Btf3,
Arpc1b, Pglyrp1, Sem1, Tubb5, Rps2, Lyz2, Prdx5, Rpl37, Rplp2, Cd9, Cox4i1, Pcbp2, Gnai2, Ran, Gng5, Clic1, Fth1, Tkt, Rpl29, Calr, Rps13, Dstn, Rpl11, Rpl7a, Set,
Pcbp1, S100a11, H2-K1, Rps7, Rpl10, Eef2, Hnrnpa3, Lcn2, Eif1, Ca2, Elane, Ltf, Stmn1, Rac2, Sumo2, Rps26, Eif4g2, C3, Serinc3, Hdgf, Cd177, Rps27, Aldh2, Srsf2, Rflnb,
Rpl6, Cebpe, Hp, Cox7c, Hspa8, Vamp5, Gpi1, Rpl22l1, Hsp90aa1, Ftl1, Ldha, Prtn3, Lrg1, Apoe, Cox6c, Atp5f1a, Syne1, Tln1, Slc25a5, Fau, Calm2, Hnrnpab, Trem3, Atp5f1b, Atp5pf,
Etfb, Ppp1ca, Cmtm7, Ctla2a, Capns1, Myl12b, Itgam, Itgb2l, Mpl, Clec4a2, Arln, Cd81, Gata2, Septin5, Gstm1, Cdc42, Snrpf, Eif3h, Vamp8, Aldoa, Slc25a3, Hmgn2, Gsn, Itgb2, Cox5a
